# Spermatogenic cells
Organism: Homo sapiens
Source: UniProt tissue, tissue

Members (7):
ADAM2, CCDC134, EPPIN, HSFY2, SPATA2, TDRG1, TDRP